Mlst8: innate immunity interactions
Curated in InnateDB. Organism: Mus musculus.

- Mapkap1 interacts with Mlst8 (physical association). coimmunoprecipitation, heart, PMID 18851840; affinity chromatography technology, PMID 18851840
- Mlst8 interacts with Mtor (physical association). coimmunoprecipitation, heart, PMID 18851840; coimmunoprecipitation, epithelial cell, teratocarcinoma cell line, PMID 18505677; affinity chromatography technology, PMID 20801936; anti tag coimmunoprecipitation, Embryonic fibroblast, PMID 20801936; affinity chromatography technology, PMID 18851840
- Rictor interacts with Mlst8 (physical association). coimmunoprecipitation, embryonic fibroblast cell line, PMID 18925875; coimmunoprecipitation, epithelial cell, teratocarcinoma cell line, PMID 18505677; anti bait coimmunoprecipitation, PMID 22307628